KCNB1 (Homo sapiens): relations recorded in PhosphoSitePlus

KCNB1 has its phosphorylation controlled by MAPK14 [PMID 19622611, 22745487, 23857585, 23911959, 25893644, 26115091]; SRC [PMID 19622611, 22745487, 26115091].